MNXR151163: ATP:D-allose 6-phosphotransferase

Reaction: H(+) + ADP + aldehydo-D-allose 6-phosphate = ATP + D-allopyranose
Mass and charge balanced.
EC numbers: 2.7.1.55 (allose kinase)

The same reaction in each source database:
- MetaCyc ALLOSE-KINASE-RXN: D-allopyranose + ATP => aldehydo-D-allose 6-phosphate + ADP + H+
- ModelSEED rxn02552 (ATP:D-allose 6-phosphotransferase; Allose kinase; D-allokinase; D-allose-6-kinase; R03576; allokinase; allokinase (phosphorylating); allose kinase): ATP + D-Allose = ADP + H+ + D-Allose 6-phosphate
